PI3K/Akt signaling pathway induces PTC proliferation
Novel role of lncRNAs regulatory network in papillary thyroid cancer. Yuanhao Su, et al. Biochem Biophys Rep. 2024 Jul;38(NA). PMC10909982, F6

The PI3K/Akt signaling pathway induces PTC proliferation. The associated protein initially binds to its cell surface receptor(receptor tyrosine kinases, RTK). RTK activates protein kinases like PI3K, a crucial signaling molecule in cellular growth, proliferation, and migration. Once activated by PI3K, Akt produces phosphatidylinositol-3,4,5-triphosphate (PIP3), a serine/threonine kinase found in cells. Akt is essential in regulating cellular processes, including cell growth, apoptosis, and proliferation through phosphorylation of downstream target proteins(p53/BAD/mTOR/NF-κB), finally promoting PTC proliferation via inhibiting apoptosis and increasing growth

Automatic matches of the figure's words to Homo sapiens gene names (unchecked): PIK3CA, PIK3CB, PIK3CD, PIK3CG, PIK3R3, PIK3R4, PIK3R5, PIK3R6, PIK3R1, PIK3R2, AKT1, AKT2, AKT3, TP53, TP63, TP73, BAD, MTOR, NFKB1, F9, TAS2R38, PTCH1, RET, CCDC6
